SCN4A
Type: protein
Organism: Homo sapiens
Identifier: P35499
Protein name: Sodium channel protein type 4 subunit alpha

Targets:
- SCN4A up-regulates Action_potential (phenotype) (indirect). PMID 26043074
- SCN4A up-regulates the quantity of sodium(1+) (chemical) by relocalization. PMID 27262167